iRhto1108C (BioModels MODEL2408140001): Sesquiterpenoid and triterpenoid biosynthesis
Organism: an unnamed organism
2 reactions and 1 gene.
The model assigns no subsystems; reactions are grouped by the KEGG pathway of their KEGG reaction, so a group may be only a fragment of its pathway.

1. squalene epoxidase (NAD) (SQLEx_r), EC 1.14.14.17
   H+ + NADH + oxygen + squalene -> (S)-2,3-epoxysqualene + H2O + NAD  (endoplasmic reticulum)
   Genes: ERG1 [rt5361]

2. squalene epoxidase (NADP) (SQLEy_r), EC 1.14.14.17
   H+ + NADPH + oxygen + squalene -> (S)-2,3-epoxysqualene + H2O + NADP(+)  (endoplasmic reticulum)
   Genes: ERG1 [rt5361]